Pathway figure: Autophagy regulatory pathway
Paper: Autophagy, cell death, and cancer. Lin Lin, et al. Mol Cell Oncol. 2015 Jul-Sep;2(3):e985913. PMC4905302, F1
Candidate Homo sapiens genes, from OCR of the figure and alias matching: ATG5, ATG12, ATG10, ATG13, ATG7, ATG3, ATG14
Candidate Mus musculus genes, from OCR of the figure and alias matching: Atg5, Atg12, Atg10, Atg13, Atg7, Atg3, Atg14

Caption: Autophagy regulatory pathway. After autophagy induction, the Atg1 complex (Atg1–Atg13–Atg17–Atg29–Atg31) translocates to the endoplasmic reticulum (ER), which is thought to be the major membrane source for autophagy (other membrane sources may include mitochondria and the plasma membrane). This leads to recruitment of the autophagy-specific form of the phosphatidylinositol 3-kinase (PI(3)K) complex, which includes Vps34, Vps15, Atg6/Beclin-1 and Atg14, to the ER. To form an autophagosome, elongation and closure of the isolation membrane requires 2 protein conjugation systems, the Atg12–Atg5–Atg16 complex and the Atg8/LC3–phosphatidylethanolamine (PE) complex. See text for more details.
